Candidate Homo sapiens genes, from OCR of the figure and alias matching: RCD1, CRY2

Caption: Proposed model for the regulation of ste11+ expression by Rcd1 and other known factors. Rcd1 is required for ste11+ induction in response to nitrogen starvation and Pat1+s inactivation. In addition to ste11+ induction, Rcd1 controls differentiation via a mechanism independent of ste11+ regulation, which is not shown here because of ignorance of its molecular target. The Wis1-Sty1/Phh1 stress signal pathway () positively regulates ste11+ expression, and the cAMP-Pka1 pathway () and Pac2 () negatively regulate ste11+ expression. In addition, the Ste11 molecule positively autoregulates its own expression ().
Paper: Novel Factor Highly Conserved among Eukaryotes Controls Sexual Development in Fission Yeast. Noriko Okazaki, et al. Mol Cell Biol. 1998 Feb;18(2):887-895. PMC108800, F12
Pathway figure: Proposed model for the regulation of ste11+ expression by Rcd1 and other known factors
